Brevetoxin C
KEGG compound C20015
Also called: Brevetoxin B, 43-chloro-41-deformyl-41,43-dihydro-41-oxo-

## Properties
- Formula: C49H69ClO14
- Exact mass: 916.4376
- Mol weight: 917.5168

## Classification
- Natural toxins > Marine biotoxins > Neurotoxic Shellfish Poison; NSP > Cyclic polyethers

## Cross-references
- CAS: 82983-92-4
- PubChem: 135626481
